Thermodynamics of the reactions of aspartate carbamoyl-transferase (EC 2.1.3.2), NIST TECRDB

carbamoyl phosphate(aq) + L-aspartate(aq) = orthophosphate(aq) + N-carbamoyl-L-aspartate(aq)
  87HSU/WED Method: radioactivity.
  - K' 5900, T 303.15 K, pH 7, rating A